Organism: Homo sapiens
Source: CORUM
Cell line: HEK293 cells
Purification: pull down
Reference: PMID 16951688

Subunits (5):
- MYD88 (MYD88 innate immune signal transduction adaptor): Myeloid differentiation primary response protein MyD88
- IRAK4 (interleukin 1 receptor associated kinase 4): Interleukin-1 receptor-associated kinase 4
- TRAF6 (TNF receptor associated factor 6): TNF receptor-associated factor 6
- IRAK1 (interleukin 1 receptor associated kinase 1): Interleukin-1 receptor-associated kinase 1
- PELI1 (pellino E3 ubiquitin protein ligase 1): E3 ubiquitin-protein ligase pellino homolog 1

Complex: IRAK1-IRAK4-MYD88-PELI1-TRAF6 complex
